Oxaloglutarate
KEGG compound C05533

## Properties
Formula: C7H8O7
Exact mass: 204.0270
Mol weight: 204.13

## Reactions
Oxaloglutarate <=> 2-Oxoadipate + CO2 (R01936, EC 1.1.1.286, 1.1.1.87)
Homoisocitrate + NAD+ <=> Oxaloglutarate + NADH + H+ (R04862, EC 1.1.1.286, 1.1.1.87)

## Pathways
2-Oxocarboxylic acid metabolism (map01210)

## Cross-references
PubChem: 7875
ChEBI: 7814
NIKKAJI: J39.061E
